# hsa-miR-3194-5p

Organism: Homo sapiens
Source: DIANA-TarBase

Experimentally supported targets (81):
- ADAMTS18 (ADAM metallopeptidase with thrombospondin type 1 motif 18)
- AEBP1 (AE binding protein 1)
- AFF1 (ALF transcription elongation factor 1)
- AKAP13 (A-kinase anchoring protein 13)
- ALDH1L2 (aldehyde dehydrogenase 1 family member L2)
- AP2B1 (adaptor related protein complex 2 subunit beta 1)
- ARHGAP35 (Rho GTPase activating protein 35)
- ATF4 (activating transcription factor 4)
- CCND2 (cyclin D2)
- CD99 (CD99 molecule (Xg blood group))
- CERS2 (ceramide synthase 2)
- CLCN7 (Cl-/H+ antiporter 7)
- CLDN4 (claudin 4)
- CLIP4 (CAP-Gly domain containing linker protein family member 4)
- CLK3 (CDC like kinase 3)
- CNOT12 (CCR4-NOT transcription complex subunit 12)
- CRAMP1 (cramped chromatin regulator 1)
- CST3 (cystatin C)
- CYC1 (cytochrome c1)
- DIAPH2 (diaphanous related formin 2)
- DUSP2 (dual specificity phosphatase 2)
- ECE1 (endothelin converting enzyme 1)
- EDN3 (endothelin 3)
- ENOX2 (ecto-NOX disulfide-thiol exchanger 2)
- FEN1 (flap structure-specific endonuclease 1)
- FGFR1 (fibroblast growth factor receptor 1)
- FGFR2 (fibroblast growth factor receptor 2)
- FXR1 (FMR1 autosomal homolog 1)
- GRM5 (glutamate metabotropic receptor 5)
- H6PD (hexose-6-phosphate dehydrogenase/glucose 1-dehydrogenase)
- HIPK2 (homeodomain interacting protein kinase 2)
- HNRNPA3 (heterogeneous nuclear ribonucleoprotein A3)
- HSPA5 (heat shock protein family A (Hsp70) member 5)
- IDS (iduronate 2-sulfatase)
- IFT172 (intraflagellar transport 172)
- JARID2 (jumonji and AT-rich interaction domain containing 2)
- KCNC4 (potassium voltage-gated channel subfamily C member 4)
- KCNK17 (potassium two pore domain channel subfamily K member 17)
- KIF13B (kinesin family member 13B)
- KLF13 (KLF transcription factor 13)
- LLGL2 (LLGL scribble cell polarity complex component 2)
- MAP3K15 (mitogen-activated protein kinase kinase kinase 15)
- MEF2D (myocyte enhancer factor 2D)
- MSL1 (MSL complex subunit 1)
- MTHFR (methylenetetrahydrofolate reductase)
- MYO1C (myosin IC)
- PDE5A (phosphodiesterase 5A)
- PEBP1 (phosphatidylethanolamine binding protein 1)
- PIGO (phosphatidylinositol glycan anchor biosynthesis class O)
- PINK1 (PTEN induced kinase 1)
- PITPNB (phosphatidylinositol transfer protein beta)
- PLPP1 (phospholipid phosphatase 1)
- POLD1 (DNA polymerase delta 1, catalytic subunit)
- POLDIP3 (DNA polymerase delta interacting protein 3)
- PPFIA1 (PPFI scaffold protein A1)
- PROCR (protein C receptor)
- PRRC2A (proline rich coiled-coil 2A)
- PRRC2B (proline rich coiled-coil 2B)
- RAB22A (RAB22A, member RAS oncogene family)
- RAB5B (RAB5B, member RAS oncogene family)
- RBCK1 (RANBP2-type and C3HC4-type zinc finger containing 1)
- RBM14 (RNA binding motif protein 14)
- RNF111 (ring finger protein 111)
- RRP12 (ribosomal RNA processing 12 homolog)
- SERPINA1 (serpin family A member 1)
- SF3B3 (splicing factor 3b subunit 3)
- SGPP2 (sphingosine-1-phosphate phosphatase 2)
- SLC20A1 (solute carrier family 20 member 1)
- SLC7A1 (solute carrier family 7 member 1)
- SPPL2B (signal peptide peptidase like 2B)
- SSTR3 (somatostatin receptor 3)
- SUGP2 (SURP and G-patch domain containing 2)
- TAF8 (TATA-box binding protein associated factor 8)
- TBC1D16 (TBC1 domain family member 16)
- TOMM20 (translocase of outer mitochondrial membrane 20)
- TRAK1 (trafficking kinesin protein 1)
- TTC7A (tetratricopeptide repeat domain 7A)
- USP10 (ubiquitin specific peptidase 10)
- USP42 (ubiquitin specific peptidase 42)
- ZFP91 (ZFP91 zinc finger protein, atypical E3 ubiquitin ligase)
- ZNF432 (zinc finger protein 432)
